sulfur metabolism/ general

Organism: Bacillus subtilis 168
Source: SubtiWiki functional category

Parent categories: Metabolism > Additional metabolic pathways > Sulfur metabolism

Genes and their functions:
- cymR (BSU_27520): regulation of sulfur metabolism
   product: transcription repressor
   cofactors: cysK acts as corepressor [PMID 18974048]
   localization: cytoplasm (according to Swiss-Prot)
- cysC (BSU_15600): sulfate reduction and activation
   product: adenylyl-sulfate kinase
   EC: 2.7.1.25
   reaction: adenosine 5'-phosphosulfate + ATP => 3'-phosphoadenylyl sulfate + ADP + H+ (according to UniProt)
- cysH (BSU_15570): sulfate reduction
   product: phosphoadenosine phosphosulfate sulfotransferase
   EC: 1.8.4.8
   reaction: [thioredoxin]-disulfide + adenosine 3',5'-bisphosphate + 2 H+ + sulfite => 3'-phosphoadenylyl sulfate + [thioredoxin]-dithiol (according to UniProt)
   localization: cytoplasm (according to Swiss-Prot)
- cysI (BSU_33430): sulfite reduction
   product: sulfite reductase (NADPH2)
   reaction: 3 H2O + hydrogen sulfide + 3 NADP+ => 4 H+ + 3 NADPH + sulfite (according to UniProt)
   cofactors: Fe-S cluster [PMID 29292548]; heme [PMID 29852252]
- cysJ (BSU_33440): sulfite reduction
   product: sulfite reductase (NADPH2)
   reaction: 3 H2O + hydrogen sulfide + 3 NADP+ => 4 H+ + 3 NADPH + sulfite (according to UniProt)
   cofactors: FMN [PMID 21635694]; FAD [PMID 21635694]
- cysL (BSU_37650): regulation of cysteine biosynthesis
   product: transcriptional regulator (LysR family)
- cysP (BSU_15580): sulfate uptake
   product: sulfate transport in via proton symport
   localization: cell membrane
- mtrA (BSU_07340): uptake of methylthioribose
   product: methylthioribose transporter
   reaction: uptake of methylthioribose [PMID 29280348]
   localization: cell membrane [PMID 18763711]
- sat (BSU_15590): sulfate activation
   product: sulfate adenylyltransferase
   EC: 2.7.7.4
   reaction: ATP + H+ + sulfate => adenosine 5'-phosphosulfate + diphosphate (according to UniProt)
- ssuA (BSU_08840): sulfonate uptake
   product: aliphatic sulfonate ABC transporter (binding lipoprotein)
   localization: associated to the membrane (via ssuC) [PMID 10092453]
- ssuB (BSU_08830): sulfonate uptake
   product: aliphatic sulfonate ABC transporter (ATP-binding protein)
   localization: associated to the membrane (via ssuC) [PMID 10092453]
- ssuC (BSU_08850): sulfonate uptake
   product: aliphatic sulfonate ABC transporter (permease)
   localization: cell membrane [PMID 10092453]
- ssuD (BSU_08860): sulfonate reduction
   product: aliphatic sulfonate monooxygenase
   reaction: alkanesulfonate + FMNH2 + O2 => aldehyde + FMN + 2 H+ + H2O + sulfite (according to UniProt)
- ybbK (BSU_01720): detoxification of thiouracil
   product: thiouracil desulfurase
   reaction: 4-thiouracil => uracil + H2S [PMID 40139192]
- yisZ (BSU_10910): sulfate reduction and activation
   product: adenylylsulfate kinase
   EC: 2.7.1.25
   reaction: adenosine 5'-phosphosulfate + ATP => 3'-phosphoadenylyl sulfate + ADP + H+ (according to UniProt)
- yitA (BSU_10920): sulfate reduction and activation
   product: sulfate adenylyltransferase
   EC: 2.7.7.4
   reaction: ATP + H+ + sulfate => adenosine 5'-phosphosulfate + diphosphate (according to UniProt)
- yitB (BSU_10930): sulfate reduction and activation
   product: phospho-adenylylsulfate sulfotransferase
   EC: 1.8.4.8
   reaction: [thioredoxin]-disulfide + adenosine 3',5'-bisphosphate + 2 H+ + sulfite => 3'-phosphoadenylyl sulfate + [thioredoxin]-dithiol (according to UniProt)
   localization: cytoplasm (according to Swiss-Prot)
